Caption: Biosynthesis of TPP in E. coli is accomplished by the separate synthesis of the pyrimidine and thiazole moiety, which are finally coupled and phosphorylated to form TPP (Begley et al., ). The biosynthesis of the pyrimidine part of thiamine starts with an intermediate of the purine biosynthesis pathway, namely aminoimidazole ribotide (AIR). The thiamine biosynthesis protein ThiC whose exact function remains to be elucidated, converts AIR to hydroxymethylpyrimidine-phosphate (HMP-P), which is subsequently phosphorylated by the bifunctional HMP/ HMP-P kinase ThiD to yield hydroxymethyl-pyrimidine pyrophosphate (HMP-PP). The thiazole moiety of thiamine is derived from tyrosine, cysteine and 1-deoxy-D-xylulose phosphate (DXP). In a yet unresolved chain of reactions featuring thiF, thiS, thiG, thiH and thiI gene products, hydroxyethyl-thiazole phosphate (HET-P) is formed. HMP-PP and HET-P are joined by one enzymatic step mediated by the ThiE protein, followed by phosphorylation of the formed TMP by ThiL to create TPP. Three distinct kinases, ThiM, ThiD, and ThiK, are involved in the salvage of HET, HMP, and thiamine, respectively, from the culture medium. Thiamine, thiamine phosphate, and thiamine pyrophosphate are actively transported in enteric bacteria using the ABC transport system ThiBPQ (Webb et al., ). At present, no other distinct thiamine transporters, neither HET nor HMP transport systems, have been identified in bacteria (Rodionov et al., ). Essential genes are colored red, gray genes are not validated in E. coli.
Paper: Novel TPP-riboswitch activators bypass metabolic enzyme dependency. Christina E. Lünse, et al. Front Chem. 2014;2:53. PMC4112796, S1
Pathway figure: Biosynthesis of TPP in E
